Regulon: ManR regulon
Species: Staphylococcus epidermidis ATCC 12228
Database: RegPrecise 3
Biological process: Mannose utilization
Effector: ManP, mannose-specific enzyme IIBCA PTS component; HPr, phosphocarrier protein
Regulator family: BglG
Regulator locus tag: SE2227
Regulog: ManR - Staphylococcaceae
Regulator type: Transcription factor
Regulation mode: activator
Size: 2 genes in 1 operons
Method: comparative genomics reconstruction; positions are relative to the first gene's start codon

Regulated operons:
- manP-manA. Site: ATTGCCACTATTGACGGCAAT at -85 (score 6.7). Genes: manP (SE2228): PTS system, mannose-specific IIB component (EC 2.7.1.69) / PTS system, mannose-specific IIC component (EC 2.7.1.69) / PTS system, mannose-specific IIA component (EC 2.7.1.69); manA (SE2229): Mannose-6-phosphate isomerase (EC 5.3.1.8).
